MNXR183406: reaction in the MetaNetX namespace

Reaction: NDP + H2O = Nucleoside 5'-phosphate + phosphate
Not balanced or not checked.
Compounds:
- NDP (MNXM735704; seedM:cpd00354), C5H9O10P2*, charge -2, SMILES [*][C@@H]1O[C@H](COP(=O)([O-])OP(=O)([O-])O)[C@@H](O)[C@H]1O
- H2O (WATER; mnx:WATER), H2O, charge 0, SMILES [H]O[H]
- Nucleoside 5'-phosphate (MNXM737913; seedM:cpd00821), C5H8O7P*, charge -2, SMILES [*][C@@H]1O[C@H](COP(=O)([O-])[O-])[C@@H](O)[C@H]1O
- phosphate (MNXM9; chebi:43474), HO4P, charge -2, SMILES [H]OP(=O)([O-])[O-]

The same reaction in each source database:
- ModelSEED rxn40239: H2O + NDP = Phosphate + 2 H+ + Nucleoside 5'-phosphate
